A mathematical model

Component interface
  values: Y = Y_init millimolar
  d(Y)/dtime = a * va - vb

This is A Model of Phosphofructokinase and Glycolytic Oscillations in the Pancreatic Beta-cell (CellML model, repository biosimulations/biosimulations-physiome).

Publication: PMID 12829470

This is an import for the model "westermark_2003_1.1.cellml". It is used to define a reoccuring structure within the model and may be used for multiple equations in the model. This file is known to run only in OpenCell in conjunction with the base file.